Relations of Homo sapiens SNX17 in PhosphoSitePlus, through Pathway Commons

SNX17 has its phosphorylation controlled by PRKAA1 [PMID 18669648, 19276368, 20166139, 20363803, 20686112, 21406692 and 14 more].